acetaldehyde dehydrogenase 2 (Acetaldehyde dehydrogenase, mhpF, UniProt P77580)

Organism: Escherichia coli K-12
EC: 1.2.1.10

Function:
Involved in acetaldehyde dehydrogenase (acetylating) activity. Catalyzes the conversion of acetaldehyde to acetyl-CoA, using NAD(+) and coenzyme A. Is the final enzyme in the meta- cleavage pathway for the degradation of 3-phenylpropanoate. Functions as a chaperone protein for folding of mhpE.

Reactions catalysed:
Acetaldehyde + Coenzyme A + NAD => Hydrogen Ion + NADH + Acetyl-CoA

Regulation:
acetaldehyde dehydrogenase 2 activates (+) HSP60